FGF signaling pathway ( FGF signaling pathway )
Source: INOH, through Pathway Commons. Organism: Homo sapiens.
The pairs below are inferred automatically from reactions and complexes. Any citations are for those, not for the pair itself. Where INOH names a whole class, such as kinases, every member is listed, tested or not.

Network:
- GTP affects ARAF [PMID 7758431, 11399424, 12461567, 15220003, 15221855, 15541651 and 5 more]; BRAF [PMID 1386920, 7758431, 8073291, 8601312, 9560161, 10976102 and 27 more]; RAF1 [PMID 1386920, 1639773, 1708096, 1990291, 1996324, 7758431 and 48 more].
- diglyceride affects PRKCD [PMID 11399424, 11749377, 13678960, 16216232, 16678913].
- Each of FGFR1, FGFR2, FGFR4 changes the state of FRS2 [PMID 8780727, 9182757, 9632781, 9857065, 12026167, 15689573 and 7 more]; FRS3 [PMID 9182757, 12419216, 15689573].
- FGFR3 changes the state of FRS2 [PMID 8780727, 9182757, 9632781, 9857065, 12026167, 15689573 and 9 more]; FRS3 [PMID 9182757, 12419216, 15689573].
- FRS2 changes the state of GAB1 [PMID 1374684, 1381348, 2466336, 2833705, 7543144, 7624799 and 114 more].
- HRAS changes the state of ARAF [PMID 7758431, 11399424, 12461567, 15220003, 15221855, 15541651 and 5 more]; BRAF [PMID 1386920, 7758431, 8073291, 8601312, 9560161, 11278445 and 39 more]; RAF1 [PMID 1386920, 1639773, 1708096, 1990291, 1996324, 7758431 and 49 more].
- Each of KRAS, NRAS changes the state of ARAF [PMID 7758431, 11399424, 12461567, 15220003, 15221855, 15541651 and 5 more]; BRAF [PMID 1386920, 7758431, 8073291, 8601312, 9560161, 11278445 and 39 more]; RAF1 [PMID 1386920, 1639773, 1708096, 1990291, 1996324, 7758431 and 45 more].
- PRKCD changes the state of ARAF, BRAF [PMID 8321321, 10341237, 10707049, 16216232]; RAF1 [PMID 7925272, 7997267, 8321321, 9032297, 9148935, 9447970 and 10 more].
- SOS1 changes the state of HRAS [PMID 1371879, 1377053, 1379346, 1460037, 1532814, 1549362 and 261 more]; KRAS [PMID 1371879, 1377053, 1460037, 1532814, 1569084, 1604323 and 153 more]; NRAS [PMID 1371879, 1377053, 1460037, 1532814, 1569084, 1604323 and 150 more].
- SOS2 changes the state of HRAS [PMID 7513258, 7629138, 7731718, 8387483, 8479541, 8490966 and 25 more]; KRAS, NRAS [PMID 10446041, 11399424, 12461567, 15082862, 15110798, 15179030 and 10 more].
- Each of FGFR1, FGFR2, FGFR3, FGFR4 controls phosphorylation of FRS2, FRS3 [PMID 15689573].
- Each of FRS2, FRS3 controls phosphorylation of GAB1 [PMID 11353842].
- PRKCD controls phosphorylation of ARAF, BRAF, RAF1 [PMID 8321321, 10341237, 10707049, 16216232].
- 1-phosphatidyl-1D-myo-inositol 4,5-bisphosphate is consumed under control of PLCG1 [PMID 1644792, 2167438, 7486687, 7607669, 7612006, 7633416 and 27 more]; PLCG2 [PMID 1644792, 2167438, 7607669, 7612006, 7633416, 7789993 and 26 more].
- 1-phosphatidyl-1D-myo-inositol 4,5-bisphosphate is used to produce 1D-myo-inositol 1,4,5-trisphosphate [PMID 7486687, 10579907, 11399424, 11672421, 11752597, 13678960 and 5 more]; diglyceride [PMID 1644792, 2167438, 7486687, 7607669, 7612006, 7633416 and 28 more].
- PLCG1 controls production of 1D-myo-inositol 1,4,5-trisphosphate [PMID 1319997, 1708307, 2558572, 3144974, 7486687, 8050374 and 34 more]; diglyceride [PMID 1644792, 2167438, 7486687, 7607669, 7612006, 7612269 and 31 more].
- PLCG2 controls production of 1D-myo-inositol 1,4,5-trisphosphate [PMID 1319997, 1708307, 2558572, 3144974, 8125934, 8316840 and 28 more]; diglyceride [PMID 1334462, 1644792, 2167438, 2196173, 7607669, 7612006 and 31 more].
- Found in complexes with one another: FGF1, FGF10, FGF11, FGF13, FGF14, FGF16, FGF17, FGF18, FGF19, FGF2, FGF20, FGF21, FGF22, FGF23, FGF3, FGF4, FGF5, FGF6, FGF7, FGF8, FGF9, FGFR1, FGFR2, FGFR3, FGFR4, FRS2 [PMID 15689573, 17452648, 17627937, 19966287, 20422052, 22248288].
- Found in complexes with one another: FGF1, FGF10, FGF11, FGF13, FGF14, FGF16, FGF17, FGF18, FGF19, FGF2, FGF20, FGF21, FGF22, FGF23, FGF3, FGF4, FGF5, FGF6, FGF7, FGF8, FGF9, FGFR1, FGFR2, FGFR3, FGFR4, FRS3 [PMID 15689573].
- Found in complexes with one another: FGF1, FGF10, FGF11, FGF13, FGF14, FGF16, FGF17, FGF18, FGF19, FGF2, FGF20, FGF21, FGF22, FGF23, FGF3, FGF4, FGF5, FGF6, FGF7, FGF8, FGF9, FGFR1, FGFR2, FGFR3, FGFR4, PLCG1 [PMID 15689573].
- Found in complexes with one another: FGF1, FGF10, FGF11, FGF13, FGF14, FGF16, FGF17, FGF18, FGF19, FGF2, FGF20, FGF21, FGF22, FGF23, FGF3, FGF4, FGF5, FGF6, FGF7, FGF8, FGF9, FGFR1, FGFR2, FGFR3, FGFR4, PLCG2 [PMID 15689573].
- Found in complexes with one another: FRS2, GRB2, SOS1 [PMID 8112292, 9489702, 9716598, 11071869, 11377828, 11777939 and 6 more].
- Found in complexes with one another: FRS2, GRB2, SOS2 [PMID 11377828, 15220003, 15689573, 16621671, 16998536, 17097148 and 1 more].
- Found in complexes with one another: FRS3, GRB2, SOS1 [PMID 15689573].
- Found in complexes with one another: FRS3, SOS2 [PMID 15689573].
- Found in complexes with one another: GAB1, PIK3CA, PIK3R1 [PMID 10372961, 10508235, 11114738, 13678960, 14681455, 15689573 and 7 more].
- Found in complexes with one another: HRAS, PIK3CB, PIK3R1 [PMID 10372961, 10508235, 11114738, 13678960, 14681455, 15689573 and 7 more].
- Found in complexes with one another: KRAS, PIK3CD, PIK3R1 [PMID 10372961, 10508235, 11114738, 13678960, 14681455, 15689573 and 6 more].
- Found in complexes with one another: NRAS, PIK3CA, PIK3R1 [PMID 15689573].
- Found in complexes with one another: HRAS, PIK3CA [PMID 15689573].
- Found in complexes with one another: HRAS, PIK3CD [PMID 15689573].
- Found in complexes with one another: HRAS, SOS1 [PMID 9690470, 12628188, 14681455, 15507210, 15689573, 24550516 and 1 more].
- Found in complexes with one another: HRAS, SOS2 [PMID 15689573].
- Found in complexes with one another: KRAS, PIK3CA [PMID 15689573].
- Found in complexes with one another: KRAS, PIK3CB [PMID 15689573].
- Found in complexes with one another: KRAS, SOS1 [PMID 15689573].
- Found in complexes with one another: KRAS, SOS2 [PMID 15689573].
- Found in complexes with one another: NRAS, PIK3CB [PMID 15689573].
- Found in complexes with one another: NRAS, PIK3CD [PMID 15689573].
- Found in complexes with one another: NRAS, SOS1 [PMID 15689573].
- Found in complexes with one another: NRAS, SOS2 [PMID 15689573].
- Found in complexes with one another: GAB1, PIK3CB [PMID 11114738, 15689573].
- Found in complexes with one another: GAB1, PIK3CD [PMID 11114738, 15689573].
- Found in complexes with one another: GAB1, GRB2 [PMID 15689573].

Genes (44): ARAF, BRAF, FGF1, FGF10, FGF11, FGF13, FGF14, FGF16, FGF17, FGF18, FGF19, FGF2, FGF20, FGF21, FGF22, FGF23, FGF3, FGF4, FGF5, FGF6, FGF7, FGF8, FGF9, FGFR1, FGFR2, FGFR3, FGFR4, FRS2, FRS3, GAB1, GRB2, HRAS, KRAS, NRAS, PIK3CA, PIK3CB, PIK3CD, PIK3R1, PLCG1, PLCG2, PRKCD, RAF1, SOS1, SOS2
Small molecules (4): 1-phosphatidyl-1D-myo-inositol 4,5-bisphosphate; 1D-myo-inositol 1,4,5-trisphosphate; GTP; diglyceride